CHRNA4-CHRNB2 complex
Homo sapiens, CORUM

Naturally expressed nicotinic acetylcholine receptors composed of alpha4 (CHRNA4) and beta2 (CHRNB2) subunits (alpha4beta2-nAChR) are the predominant form of high affinity nicotine binding site in the brain implicated in nicotine reward, mediation of nicotinic cholinergic transmission, modulation of signaling through other chemical messages, and a number of neuropsychiatric disorders (PMID: 14645658). The majority of nAChRs had a stoichiometry of (alpha4)(3)(beta2)(2). The alpha4beta2 (CHRNA4-CHRNB2) receptors are expressed in two different stoichiometries, either the (alpha4)2(beta2)3 stoichiometry which binds to ACh and nicotine with high affinity, or the (alpha4)3(beta2)2 stoichiometry which binds to ACh and nicotine with low affinity (PMID: 21596025).

Functions: acetylcholine receptor signaling pathway
Disease: The alpha4beta2 receptors have been implicated in a number of neurological conditions including (but not limited to) nicotine addiction, Alzheimer’s disease, depression, impaired cognitive functions and autism (PMID: 21596025).
Drugs: Overnight treatment with nicotine increased the level of alpha4beta2 receptor (PMID: 12527804). The cytisine and varenicline are partial agonists of alpha4beta2 receptor (PMID: 16766716, PMID: 17438382)
Cell line: HEK293 cells
Purification: biophysical; cosedimentation through density gradient
Reference: PMID 12527804

Subunits (2):
- CHRNA4 (cholinergic receptor nicotinic alpha 4 subunit): Neuronal acetylcholine receptor subunit alpha-4; 3 copies
- CHRNB2 (cholinergic receptor nicotinic beta 2 subunit): Neuronal acetylcholine receptor subunit beta-2; 2 copies
